cholesterol biosynthesis I
Source: HumanCyc, through Pathway Commons. Organism: Homo sapiens.
Genes (12): DHCR24, DHCR7, EBP, FDFT1, HSD17B7, KCNH7, LBR, LSS, NSDHL, SC5D, SQLE, TM7SF2
Small molecules (30): (S)-2,3-epoxysqualene; 14-demethyllanosterol; 2,6-dimethyl-4-tridecylmorpholine; 2-trans,6-trans-farnesyl diphosphate(3-); 3-dehydro-4alpha-methylzymosterol; 4,4-dimethyl-5alpha-cholesta-8,14,24-trien-3beta-ol; 4alpha-carboxyzymosterol(1-); 4alpha-methylzymosterol; 4beta-methylzymosterol-4alpha-carboxylate; 5alpha-cholest-7-en-3beta-ol; 5alpha-cholesta-7,24-dien-3beta-ol; Emopamil; N-(6-AMINOHEXYL)-5-CHLORO-1-NAPHTHALENESULFONAMIDE; N-[(2-chlorophenyl)methyl]-1-[4-[[(2-chlorophenyl)methylamino]methyl]cyclohexyl]methanamine; alpha-D-galactosyl-(1->3)-[alpha-L-fucosyl-(1->2)]-beta-D-galactosyl-(1->4)-N-acetyl-beta-D-glucosaminyl-(1->3)-beta-D-galactosyl-(1->4)-beta-D-glucosyl-(1<->1')-ceramide(d18:0); cholesta-5,7-dien-3beta-ol; cholesterol; fenpropimorph; formate; lanosterol; presqualene diphosphate(3-); selenite(2-); squalene; tamoxifen; tellurite; trifluoperazine; triparanol; zaragozic acid C; zymosterol; zymosterol intermediate 2
Pathway Commons derived these pairs by rule from the database's reactions. Any PMIDs belong to those reactions, and may not test the pair.

Network:
Each of triparanol, N-[(2-chlorophenyl)methyl]-1-[4-[[(2-chlorophenyl)methylamino]methyl]cyclohexyl]methanamine affects DHCR7 [PMID 9465114, 9634533, 9653161, 9683613].
Each of alpha-D-galactosyl-(1->3)-[alpha-L-fucosyl-(1->2)]-beta-D-galactosyl-(1->4)-N-acetyl-beta-D-glucosaminyl-(1->3)-beta-D-galactosyl-(1->4)-beta-D-glucosyl-(1<->1')-ceramide(d18:0), Emopamil, tamoxifen affects EBP [PMID 9894009, 10391219, 12133002].
Each of selenite(2-), tellurite affects SQLE [PMID 10666321].
Each of trifluoperazine, N-(6-AMINOHEXYL)-5-CHLORO-1-NAPHTHALENESULFONAMIDE affects DHCR24 [PMID 3037232, 11519011].
fenpropimorph affects LBR [PMID 9630650, 12618959].
2,6-dimethyl-4-tridecylmorpholine affects EBP [PMID 9894009, 10391219, 12133002]; LBR [PMID 9630650, 12618959].
zaragozic acid C affects FDFT1 [PMID 7864626].
DHCR24 catalyses a step that precedes the step catalysed by KCNH7 [PMID 3037232, 10786622, 11519011, 12189593]; SC5D [PMID 3037232, 10344195, 10786622, 11519011, 12189593, 17984220 and 2 more].
EBP catalyses a step that precedes the step catalysed by DHCR24 [PMID 3037232, 9894009, 10391219, 11519011, 12133002, 17984220 and 2 more]; KCNH7 [PMID 9291139, 9894009, 10391219, 10786622, 11969204, 12133002 and 1 more]; SC5D [PMID 2422166, 3997841, 9291139, 9894009, 10344195, 10391218 and 8 more].
FDFT1 catalyses a step that precedes the step catalysed by SQLE [PMID 7864626, 10666321, 10896663].
HSD17B7 catalyses a step that precedes the step catalysed by EBP [PMID 2422166, 9894009, 10391218, 10391219, 11969204, 12133002 and 1 more].
KCNH7 catalyses a step that precedes the step catalysed by DHCR7 [PMID 9291139, 9465114, 9634533, 9653161, 9683613, 10786622 and 2 more].
LSS catalyses a step that precedes the step catalysed by DHCR24 [PMID 1577721, 3356951, 3746668, 5918048, 8593458, 14404284 and 3 more].
NSDHL catalyses a step that precedes the step catalysed by HSD17B7 [PMID 4401584, 10710235, 11969204, 12829805, 14506130].
SC5D catalyses a step that precedes the step catalysed by DHCR7 [PMID 3997841, 9291139, 9465114, 9634533, 9653161, 9683613 and 9 more].
SQLE catalyses a step that precedes the step catalysed by LSS [PMID 5918048, 8593458, 10666321, 14766201].
3-dehydro-4alpha-methylzymosterol is consumed under control of HSD17B7 [PMID 12829805].
Each of 4alpha-carboxyzymosterol(1-), 4beta-methylzymosterol-4alpha-carboxylate is consumed under control of NSDHL [PMID 10710235].
squalene is consumed under control of SQLE [PMID 10666321].
(S)-2,3-epoxysqualene is consumed under control of LSS [PMID 5918048, 8593458, 14766201, 17925399, 17925400, 18830876 and 1 more].
5alpha-cholesta-7,24-dien-3beta-ol is consumed under control of DHCR24 [PMID 3037232, 11519011, 17984220, 19520779, 19520780].
5alpha-cholest-7-en-3beta-ol is consumed under control of KCNH7 [PMID 10786622, 12189593]; SC5D [PMID 10344195, 10786622, 12189593, 12812989, 14404284, 26114596].
2-trans,6-trans-farnesyl diphosphate(3-) is consumed under control of FDFT1 [PMID 1318747, 7864626, 10896663].
cholesta-5,7-dien-3beta-ol is consumed under control of DHCR7 [PMID 9465114, 9634533, 9653161, 9683613, 14404284, 15670717 and 2 more].
4,4-dimethyl-5alpha-cholesta-8,14,24-trien-3beta-ol is consumed under control of LBR [PMID 9630650, 9878250, 12618959, 16784888]; TM7SF2 [PMID 12618959, 16784888].
zymosterol is consumed under control of EBP [PMID 2422166, 9894009, 10391218, 10391219, 12133002].
zymosterol intermediate 2 is consumed under control of HSD17B7 [PMID 11969204, 12829805].
presqualene diphosphate(3-) is consumed under control of FDFT1 [PMID 7864626].
3-dehydro-4alpha-methylzymosterol is used to produce 4alpha-methylzymosterol.
4alpha-carboxyzymosterol(1-) is used to produce zymosterol intermediate 2.
squalene is used to produce (S)-2,3-epoxysqualene [PMID 1964954, 10666321].
(S)-2,3-epoxysqualene is used to produce lanosterol [PMID 5918048, 8593458, 14766201, 17925399, 17925400, 18830876 and 1 more].
5alpha-cholesta-7,24-dien-3beta-ol is used to produce 5alpha-cholest-7-en-3beta-ol [PMID 7946524, 17984220, 19520779, 19520780].
lanosterol is used to produce formate [PMID 2007571, 3771545, 7946524, 8619637, 10405341, 11969204 and 1 more]; 4,4-dimethyl-5alpha-cholesta-8,14,24-trien-3beta-ol [PMID 2007571, 3771545, 7946524, 8619637, 10405341, 11111101 and 2 more].
5alpha-cholest-7-en-3beta-ol is used to produce cholesta-5,7-dien-3beta-ol [PMID 10344195, 12189593, 12812989, 14404284, 26114596].
2-trans,6-trans-farnesyl diphosphate(3-) is used to produce presqualene diphosphate(3-) [PMID 1527001, 7864626, 8509416, 11108725, 17180682].
cholesta-5,7-dien-3beta-ol is used to produce cholesterol [PMID 9465114, 14404284, 15670717, 26114596].
4,4-dimethyl-5alpha-cholesta-8,14,24-trien-3beta-ol is used to produce 14-demethyllanosterol [PMID 7946524, 9878250, 11969204, 12618959, 16784888].
zymosterol is used to produce 5alpha-cholesta-7,24-dien-3beta-ol [PMID 2422166, 10391218, 10391219].
14-demethyllanosterol is used to produce 4beta-methylzymosterol-4alpha-carboxylate.
4alpha-methylzymosterol is used to produce 4alpha-carboxyzymosterol(1-).
zymosterol intermediate 2 is used to produce zymosterol [PMID 11969204, 12829805].
presqualene diphosphate(3-) is used to produce squalene [PMID 1527001, 7864626, 8509416, 10449533].
4beta-methylzymosterol-4alpha-carboxylate is used to produce 3-dehydro-4alpha-methylzymosterol.
DHCR24 controls production of 5alpha-cholest-7-en-3beta-ol [PMID 3037232, 11519011, 17984220, 19520779, 19520780].
DHCR7 controls production of cholesterol [PMID 9465114, 9634533, 9653161, 9683613, 14404284, 15670717 and 3 more].
EBP controls production of 5alpha-cholesta-7,24-dien-3beta-ol [PMID 2422166, 9894009, 10391218, 10391219, 12133002].
FDFT1 controls production of squalene [PMID 1318747, 7864626, 10896663]; presqualene diphosphate(3-) [PMID 7864626].
HSD17B7 controls production of zymosterol [PMID 11969204, 12829805]; 4alpha-methylzymosterol [PMID 12829805].
KCNH7 controls production of cholesta-5,7-dien-3beta-ol [PMID 10786622, 12189593].
LBR controls production of 14-demethyllanosterol [PMID 9630650, 9878250, 12618959, 16784888].
LSS controls production of lanosterol [PMID 5918048, 8593458, 14766201, 17925399, 17925400, 18830876 and 1 more].
NSDHL controls production of 3-dehydro-4alpha-methylzymosterol [PMID 10710235]; zymosterol intermediate 2 [PMID 4401584, 10710235, 14506130].
SC5D controls production of cholesta-5,7-dien-3beta-ol [PMID 10344195, 10786622, 12189593, 12812989, 14404284, 26114596].
SQLE controls production of (S)-2,3-epoxysqualene [PMID 10666321].
TM7SF2 controls production of 14-demethyllanosterol [PMID 12618959, 16784888].